RHEA:37911: 2-(9Z-octadecenoyl)-glycerol + (9Z)-octadecenoyl-CoA = 1,2-di-(9Z-octadecenoyl)-sn-glycerol + CoA

Left side:
- 2-(9Z-octadecenoyl)-glycerol [2-oleoylglycerol]: CHEBI:73990; formula C21H40O4, charge 0; SMILES CCCCCCCC/C=C\CCCCCCCC(=O)OC(CO)CO
- (9Z)-octadecenoyl-CoA [oleoyl-CoA(4−)]: CHEBI:57387; formula C39H64N7O17P3S, charge -4; SMILES CCCCCCCC/C=C\CCCCCCCC(=O)SCCNC(=O)CCNC(=O)[C@H](O)C(C)(C)COP(=O)([O-])OP(=O)([O-])OC[C@H]1O[C@@H](n2cnc3c(N)ncnc32)[C@H](O)[C@@H]1OP(=O)([O-])[O-]
Right side:
- 1,2-di-(9Z-octadecenoyl)-sn-glycerol [1,2-dioleoyl-sn-glycerol]: CHEBI:52333; formula C39H72O5, charge 0; SMILES CCCCCCCC/C=C\CCCCCCCC(=O)OC[C@H](CO)OC(=O)CCCCCCC/C=C\CCCCCCCC
- CoA [coenzyme A(4−)]: CHEBI:57287; formula C21H32N7O16P3S, charge -4; SMILES CC(C)(COP(=O)([O-])OP(=O)([O-])OC[C@H]1O[C@@H](n2cnc3c(N)ncnc32)[C@H](O)[C@@H]1OP(=O)([O-])[O-])[C@@H](O)C(=O)NCCC(=O)NCCS
Reaction SMILES (left to right): CCCCCCCC/C=C\CCCCCCCC(=O)OC(CO)CO.CCCCCCCC/C=C\CCCCCCCC(=O)SCCNC(=O)CCNC(=O)[C@H](O)C(C)(C)COP(=O)([O-])OP(=O)([O-])OC[C@H]1O[C@@H](N2C=NC3=C2N=CN=C3N)[C@H](O)[C@@H]1OP(=O)([O-])[O-]>>CCCCCCCC/C=C\CCCCCCCC(=O)OC[C@H](CO)OC(=O)CCCCCCC/C=C\CCCCCCCC.CC(C)(COP(=O)([O-])OP(=O)([O-])OC[C@H]1O[C@@H](N2C=NC3=C2N=CN=C3N)[C@H](O)[C@@H]1OP(=O)([O-])[O-])[C@@H](O)C(=O)NCCC(=O)NCCS
Status: approved, chemically balanced.
Gene Ontology function: GO:0003846 2-acylglycerol O-acyltransferase activity
Specific form of: a 2-acylglycerol + an acyl-CoA = a 1,2-diacyl-sn-glycerol + CoA (RHEA:32947)

Enzymes curated in Swiss-Prot (15 proteins, 9 organisms):
- Homo sapiens (Human): DGAT1, Diacylglycerol O-acyltransferase 1 (O75907; physiological direction left-to-right; experimental; PMID:18768481); MOGAT3, 2-acylglycerol O-acyltransferase 3 (Q86VF5; physiological direction left-to-right; experimental; PMID:12618427); DGAT2, Diacylglycerol O-acyltransferase 2 (Q96PD7; physiological direction left-to-right; experimental; PMID:18768481)
- Bos taurus (Bovine): DGAT2, Diacylglycerol O-acyltransferase 2 (Q70VZ8; physiological direction left-to-right; by similarity); DGAT1, Diacylglycerol O-acyltransferase 1 (Q8MK44; physiological direction left-to-right; by similarity)
- Chlorocebus aethiops (Green monkey) (Cercopithecus aethiops): DGAT1, Diacylglycerol O-acyltransferase 1 (Q9GMF1; physiological direction left-to-right; by similarity)
- Danio rerio (Zebrafish) (Brachydanio rerio): dgat2, Diacylglycerol O-acyltransferase 2 (Q4V9F0; physiological direction left-to-right; by similarity)
- Dictyostelium discoideum (Social amoeba): dgat2, Diacylglycerol O-acyltransferase 2 (Q54GC1; physiological direction left-to-right; by similarity); dgat1, Diacylglycerol O-acyltransferase 1 (Q55BH9; physiological direction left-to-right; by similarity)
- Mus musculus (Mouse): Dgat2, Diacylglycerol O-acyltransferase 2 (Q9DCV3; physiological direction left-to-right; by similarity); Dgat1, Diacylglycerol O-acyltransferase 1 (Q9Z2A7; physiological direction left-to-right; by similarity)
- Rattus norvegicus (Rat): Dgat2, Diacylglycerol O-acyltransferase 2 (Q5FVP8; physiological direction left-to-right; by similarity); Dgat1, Diacylglycerol O-acyltransferase 1 (Q9ERM3; physiological direction left-to-right; by similarity)
- Xenopus laevis (African clawed frog): dgat2, Diacylglycerol O-acyltransferase 2 (Q6PAZ3; physiological direction left-to-right; by similarity)
- Xenopus tropicalis (Western clawed frog) (Silurana tropicalis): dgat2, Diacylglycerol O-acyltransferase 2 (Q6P342; physiological direction left-to-right; by similarity)

Literature: PMID:12077311, PMID:18768481
